Functional roles, each with the reactions it catalyses.

2-amino-3-ketobutyrate coenzyme A ligase (EC 2.3.1.29)
  rxn00274: Acetyl-CoA + Glycine <=> CoA + L-2-Amino-acetoacetate
Phosphoserine phosphatase (EC 3.1.3.3)
  rxn00420: H2O + phosphoserine => Phosphate + L-Serine
L-serine dehydratase (EC 4.3.1.17)
  rxn00165: L-Serine => NH3 + Pyruvate
L-serine dehydratase 1 (EC 4.3.1.17)
  rxn00165: L-Serine => NH3 + Pyruvate
  rxn00737: L-Threonine => NH3 + 2-Oxobutyrate
L-serine dehydratase, alpha subunit (EC 4.3.1.17)
  rxn00165: L-Serine => NH3 + Pyruvate
L-serine dehydratase, beta subunit (EC 4.3.1.17)
  rxn00165: L-Serine => NH3 + Pyruvate
Cystathionine gamma-lyase (EC 4.4.1.1)
  rxn00566: H2O + L-Cysteine <=> NH3 + Pyruvate + H+ + H2S
  rxn00742: H2O + Cystathionine <=> NH3 + L-Cysteine + 2-Oxobutyrate
Threonine dehydratase, catabolic (EC 4.3.1.19)
  rxn00737: L-Threonine => NH3 + 2-Oxobutyrate
Glycerate kinase (EC 2.7.1.31)
  rxn01102: ATP + Glycerate <=> ADP + H+ + 3-Phosphoglycerate
D-3-phosphoglycerate dehydrogenase (EC 1.1.1.95)
  rxn01101: NAD + 3-Phosphoglycerate <=> NADH + H+ + 3-Phosphonooxypyruvate
Phosphoserine aminotransferase (EC 2.6.1.52)
  rxn02914: 2-Oxoglutarate + phosphoserine <=> L-Glutamate + 3-Phosphonooxypyruvate
  rxn03445: 2-Oxoglutarate + 4-(Phosphonooxy)-threonine <=> L-Glutamate + 2-Oxo-3-hydroxy-4-phosphobutanoate
Monoamine oxidase (1.4.3.4)
  rxn01715: H2O + O2 + Tyramine => NH3 + H2O2 + 4-Hydroxyphenylacetaldehyde
  rxn01833: H2O + O2 + Aminoacetone => NH3 + H2O2 + 2-Oxopropanal
D-serine/D-alanine/glycine transporter
  rxn05307: L-Serine [outside] + H+ [outside] <=> L-Serine [inside] + H+ [inside]
  rxn05494: H+ [outside] + D-Alanine [outside] <=> H+ [inside] + D-Alanine [inside]
  rxn05582: Glycine [outside] + H+ [outside] <=> Glycine [inside] + H+ [inside]
  rxn05649: H+ [outside] + D-Serine [outside] <=> H+ [inside] + D-Serine [inside]
Seryl-tRNA synthetase (EC 6.1.1.11)
  rxn13782: (nothing) <=> Protein biosynthesis
D-serine dehydratase (EC 4.3.1.18)
  rxn00166: D-Serine => NH3 + Pyruvate
Serine hydroxymethyltransferase (EC 2.1.2.1)
  rxn00692: H2O + Glycine + 5-10-Methylenetetrahydrofolate <=> L-Serine + Tetrahydrofolate
Cystathionine beta-synthase (EC 4.2.1.22)
  rxn00953: L-Serine + Homocysteine <=> H2O + Cystathionine
Serine transporter
  rxn05307: L-Serine [outside] + H+ [outside] <=> L-Serine [inside] + H+ [inside]
Glycine dehydrogenase [decarboxylating] (glycine cleavage system P protein) (EC 1.4.4.2)
  rxn06377: Glycine + H+ + Lipoylprotein <=> CO2 + S-Aminomethyldihydrolipoylprotein
  rxn06493: NAD + Dihydrolipolprotein <=> NADH + H+ + Lipoylprotein
Glycine dehydrogenase [decarboxylating] (glycine cleavage system P1 protein) (EC 1.4.4.2)
  rxn06377: Glycine + H+ + Lipoylprotein <=> CO2 + S-Aminomethyldihydrolipoylprotein
  rxn06493: NAD + Dihydrolipolprotein <=> NADH + H+ + Lipoylprotein
Glycine dehydrogenase [decarboxylating] (glycine cleavage system P2 protein) (EC 1.4.4.2)
  rxn06377: Glycine + H+ + Lipoylprotein <=> CO2 + S-Aminomethyldihydrolipoylprotein
  rxn06493: NAD + Dihydrolipolprotein <=> NADH + H+ + Lipoylprotein
Aminomethyltransferase (glycine cleavage system T protein) (EC 2.1.2.10)
  rxn06600: Tetrahydrofolate + S-Aminomethyldihydrolipoylprotein <=> NH3 + 5-10-Methylenetetrahydrofolate + Dihydrolipolprotein
Glycine cleavage system H protein
  rxn06493: NAD + Dihydrolipolprotein <=> NADH + H+ + Lipoylprotein
  rxn06600: Tetrahydrofolate + S-Aminomethyldihydrolipoylprotein <=> NH3 + 5-10-Methylenetetrahydrofolate + Dihydrolipolprotein

These steps belong to the SEED subsystem Glycine and Serine Utilization.
Class: Amino Acids and Derivatives > Alanine, serine, and glycine